A compound

Properties
- Formula: C28H41N3O3
- Exact mass: 467.3148
- Mol weight: 467.6434

Name of this compound: Oxethazaine
KEGG compound C12552
Also called: Oxetacaine

Comment
- Same as: D01152

Cross-references
- CAS: 126-27-2
- PubChem: 582942
- ChEBI: 31947
- NIKKAJI: J2.510K
